MNXR198997: primary alkyl sulfate ester sulfohydrolase

Reaction: sulfate (MNXM58) + Alcohol (MNXM730842) = Alkyl sulfate (MNXM730096) + H2O (WATER)
Not balanced or not checked.
EC numbers: 3.1.6.21 (linear primary-alkylsulfatase)

The same reaction in each source database:
- KEGG R12797 (primary alkyl sulfate ester sulfohydrolase): Alkyl sulfate + H2O <=> Alcohol + Sulfate
